MMP alpha-(1->4)-mannosyltransferase
Rhea reaction RHEA:77335

Enzyme classification: EC 2.4.1.393, MMP alpha-(1->4)-mannosyltransferase
Equation: [3-O-methyl-alpha-D-mannosyl-(1->4)](n)-1-O,3-O-dimethyl-alpha-D-mannose + GDP-alpha-D-mannose = alpha-D-mannosyl-(1->4)-[3-O-methyl-alpha-D-mannosyl-(1->4)](n)-1-O,3-O-dimethyl-alpha-D-mannose + GDP + H(+)
Participants:
- [3-O-methyl-alpha-D-mannosyl-(1->4)](n)-1-O,3-O-dimethyl-alpha-D-mannose: POLYMER:18876; formula C8H16O6(C7H12O5)n, charge (0)(0)n; polymer of CHEBI:195279
- GDP-alpha-D-mannose [GDP-α-D-mannose(2−)]: CHEBI:57527; formula C16H23N5O16P2, charge -2; SMILES Nc1nc2c(ncn2[C@@H]2O[C@H](COP(=O)([O-])OP(=O)([O-])O[C@H]3O[C@H](CO)[C@@H](O)[C@H](O)[C@@H]3O)[C@@H](O)[C@H]2O)c(=O)[nH]1
- alpha-D-mannosyl-(1->4)-[3-O-methyl-alpha-D-mannosyl-(1->4)](n)-1-O,3-O-dimethyl-alpha-D-mannose: POLYMER:18875; formula C14H26O11(C7H12O5)n, charge (0)(0)n; polymer of CHEBI:195281
- GDP [GDP(3−)]: CHEBI:58189; formula C10H12N5O11P2, charge -3; SMILES Nc1nc2c(ncn2[C@@H]2O[C@H](COP(=O)([O-])OP(=O)([O-])[O-])[C@@H](O)[C@H]2O)c(=O)[nH]1
- H(+) [hydron]: CHEBI:15378; formula H, charge 1; SMILES [H+]
Status: approved, chemically balanced.
Cross-references: MetaCyc RXN-23879

Enzymes curated in Swiss-Prot (1 proteins, 1 organisms):
- Mycolicibacterium hassiacum (strain DSM 44199 / CIP 105218 / JCM 12690 / 3849) (Mycobacterium hassiacum): manT, MMP alpha-(1->4)-mannosyltransferase (K5BE02; physiological direction left-to-right; experimental; PMID:36707645)

Literature: PMID:36707645
